MNXR161052: Phospholipid: diacylglycerol acyltransferase (22:6(4Z,7Z,10Z,13Z,16Z,19Z)/20:5(5Z,8Z,11Z,14Z,17Z)/20:4(5Z,8Z,11Z,14Z))

Reaction: 1,2-Diacyl-sn-glycerol(22:6(4Z,7Z,10Z,13Z,16Z,19Z)/20:5(5Z,8Z,11Z,14Z,17Z)) + Phosphatidylcholine(14:0/20:4(5Z,8Z,11Z,14Z)) = 1-14:0-2-lysophosphatidylcholine + Triacylglycerol (22:6(4Z,7Z,10Z,13Z,16Z,19Z)/20:5(5Z,8Z,11Z,14Z,17Z)/20:4(5Z,8Z,11Z,14Z))
Not balanced or not checked.
Compounds:
- 1,2-Diacyl-sn-glycerol(22:6(4Z,7Z,10Z,13Z,16Z,19Z)/20:5(5Z,8Z,11Z,14Z,17Z)) (MNXM1091585; biggM:12dgr226n3205n3)
- Phosphatidylcholine(14:0/20:4(5Z,8Z,11Z,14Z)) (MNXM1093713; biggM:pc140204n6)
- 1-14:0-2-lysophosphatidylcholine (MNXM1091648; biggM:1agpc140)
- Triacylglycerol (22:6(4Z,7Z,10Z,13Z,16Z,19Z)/20:5(5Z,8Z,11Z,14Z,17Z)/20:4(5Z,8Z,11Z,14Z)) (MNXM1094235; biggM:tag226n3205n3204n6)

The same reaction in each source database:
- BiGG PLDAGAT_DHA_EPA_ARA_PC_1_c (Phospholipid: diacylglycerol acyltransferase (22:6(4Z,7Z,10Z,13Z,16Z,19Z)/20:5(5Z,8Z,11Z,14Z,17Z)/20:4(5Z,8Z,11Z,14Z))): 1-14:0-2-lysophosphatidylcholine + Triacylglycerol (22:6(4Z,7Z,10Z,13Z,16Z,19Z)/20:5(5Z,8Z,11Z,14Z,17Z)/20:4(5Z,8Z,11Z,14Z)) = 1,2-Diacyl-sn-glycerol(22:6(4Z,7Z,10Z,13Z,16Z,19Z)/20:5(5Z,8Z,11Z,14Z,17Z)) + Phosphatidylcholine(14:0/20:4(5Z,8Z,11Z,14Z))
